Regulon: NiaR regulon
Organism: Geobacillus kaustophilus HTA426
Source: RegPrecise 3
Regulator type: Transcription factor
Regulation mode: repressor
Size: 6 genes in 3 operons
Method: comparative genomics reconstruction; positions are relative to the first gene's start codon
Biological process: NAD biosynthesis
Effector: Niacin
Regulator family: NiaR
Regulator locus tag: GK2603
Regulog: NiaR - Bacillales

Regulated operons:
Operon niaP
  Site: TAAATATGTCTTTACATTGATA at -39 (score 5.2)
  niaP (GK3433): Niacin transporter NiaP
Operon nifS-niaR
  Site: TTCACCTGTCTTGACATCTATA at -86 (score 6.1)
  nifS (GK2602): Cysteine desulfurase (EC 2.8.1.7)
  niaR (GK2603): NAD biosynthesis transcription regulator, HTH_11 family
Operon nadB-nadC-nadA
  Site: TATAGATGTCAAGACAGGTGAA at -41 (score 6.1)
  nadB (GK2601): L-aspartate oxidase (EC 1.4.3.16)
  nadC (GK2600): Probable nicotinate-nucleotide pyrophosphorylase [carboxylating] (EC 2.4.2.19)
  nadA (GK2599): Quinolinate synthetase (EC 4.1.99.-)
